Organism: Mus musculus
Source: miRTarBase
Content: experimentally tested microRNA to target interactions; genes are those of the organism named

Repressed targets with strong evidence (7):
- Ackr3 (atypical chemokine receptor 3): Luciferase reporter assay, qRT-PCR, Western blot; PMID 26360780
- Ptgs2 (prostaglandin-endoperoxide synthase 2): Reporter assay; PMID 19281778
- Dusp1 (dual specificity phosphatase 1): Luciferase reporter assay, qRT-PCR, Western blot (site AUUUUGUGUUUGCGUACUGUA, AUUUUGUGUUUGCGGACGGGA); PMID 21068409
- Neurod1 (neurogenic differentiation 1): Luciferase reporter assay, qRT-PCR, Western blot; PMID 26367486
- Akt1 (Akt serine/threonine kinase 1): Luciferase reporter assay, qRT-PCR, Western blot; PMID 20956939
- mt-Co2 (cytochrome c oxidase II, mitochondrial): Immunohistochemistry, Luciferase reporter assay, Western blot (site cucauuaucagcucagguacuguau); PMID 17848513
- Atxn1 (ataxin 1): Western blot; PMID 18758459

Weak evidence from HITS-CLIP, PMID 21258322 (2):
- Dnajb4 (DnaJ heat shock protein family (Hsp40) member B4)
- Ptp4a3 (protein tyrosine phosphatase 4a3)

Weak evidence from HITS-CLIP, PMID 23142080 (3):
- B3gnt5 (UDP-GlcNAc:betaGal beta-1,3-N-acetylglucosaminyltransferase 5)
- Lrig2 (leucine-rich repeats and immunoglobulin-like domains 2)
- Ca10 (carbonic anhydrase 10)

Weak evidence from HITS-CLIP, PMID 23597149 (2):
- Wars2 (tryptophanyl tRNA synthetase 2 (mitochondrial))
- Cebpa (CCAAT/enhancer binding protein alpha)

Weak evidence from HITS-CLIP, PMID 25083871 (11):
- Bend4 (BEN domain containing 4)
- Bsn (bassoon)
- Cdc42ep3 (CDC42 effector protein 3)
- Chml (choroideremia-like)
- Gse1 (genetic suppressor element 1, coiled-coil protein)
- Hdgfl3 (HDGF like 3)
- Hif1a (hypoxia inducible factor 1, alpha subunit)
- Mapre1 (microtubule-associated protein, RP/EB family, member 1)
- Msi2 (musashi RNA-binding protein 2)
- Rcor3 (REST corepressor 3)
- Zfp329 (zinc finger protein 329)

Weak evidence from HITS-CLIP, PMID 26203562 (1):
Map7d1

Weak evidence from qRT-PCR, PMID 18172933 (1):
- Icos (inducible T cell co-stimulator)

microRNA: mmu-miR-101a-3p
